MNXR195357: reaction in the MetaNetX namespace

Reaction: Methyl 4-O-methyl-alpha-D-glucopyranosiduronic acid (MNXM1133092) + 3-[4-(Benzyloxy)-3-methoxyphenyl]-3-hydroxy-2-(2-methoxyphenoxy)propanol (MNXM1137640) = 3-[4-(Benzyloxy)-3-methoxyphenyl]-3-hydroxy-2-(2-methoxyphenoxy)propyl(methyl-4-O-methyl-alpha-D-glucopyranosid)uronate (MNXM1137641) + H2O (WATER)
Not balanced or not checked.
Compounds:
- Methyl 4-O-methyl-alpha-D-glucopyranosiduronic acid (MNXM1133092; sabiorkM:32575), C8H14O7, charge 0, SMILES CO[C@H]1O[C@H](C(=O)O)[C@@H](OC)[C@H](O)[C@H]1O
- 3-[4-(Benzyloxy)-3-methoxyphenyl]-3-hydroxy-2-(2-methoxyphenoxy)propanol (MNXM1137640; sabiorkM:32574)
- 3-[4-(Benzyloxy)-3-methoxyphenyl]-3-hydroxy-2-(2-methoxyphenoxy)propyl(methyl-4-O-methyl-alpha-D-glucopyranosid)uronate (MNXM1137641; sabiorkM:32576)
- H2O (WATER; mnx:WATER), H2O, charge 0, SMILES [H]O[H]
EC numbers: 3.1.1

The same reaction in each source database:
- SABIO-RK 16005: H2O + 3-[4-(Benzyloxy)-3-methoxyphenyl]-3-hydroxy-2-(2-methoxyphenoxy)propyl(methyl-4-O-methyl-alpha-D-glucopyranosid)uronate = 3-[4-(Benzyloxy)-3-methoxyphenyl]-3-hydroxy-2-(2-methoxyphenoxy)propanol + Methyl 4-O-methyl-alpha-D-glucopyranosiduronic acid
